Organism: Mus musculus
Assembly: Heterotrimer.

Components:
Col6a3 (UniProt E9PWQ3), 1 copy
Col6a2 (Collagen alpha-2(VI) chain, UniProt Q02788), 1 copy
Col6a1 (Collagen alpha-1(VI) chain, UniProt Q04857), 1 copy

Evidence: biological system reconstruction evidence based on inference from background scientific knowledge used in manual assertion (ECO:0005547)
References: PMID 17876790, PMID 1916105

Complex: Collagen type VI trimer
Complex Portal accession: CPX-2965
Also called: Type VI collagen

May play a role as an interface between the main collagen fibril network and the cells.

Properties: Forms a short triple helical domain, containing a single cysteine/chain, with prominent globular ends. It dimerises by antiparallel association and tetramerises by lateral association of dimers. The association of tetramers is via their extremities which forms beaded filaments.

Gene Ontology: collagen type VI trimer (GO:0005589); extracellular matrix structural constituent (GO:0005201)